# interleukin 36 gamma
KEGG ortholog K05487
Symbol: IL36G, IL1F9

## Pathways
- Cytokine-cytokine receptor interaction (map04060)

## Functional classification
- KEGG Orthology (KO) > Brite Hierarchies > Protein families: signaling and cellular processes > Cytokines and neuropeptides
- Cytokines and neuropeptides > Cytokines > Interleukins

## Genes in model organisms
- Homo sapiens (human): IL36G
- Mus musculus (house mouse): Il36g
- Rattus norvegicus (rat): Il36g

## References
- Kumar S et al. Identification and initial characterization of four novel members of the interleukin-1 family. J Biol Chem 275:10308-14 (2000) PMID:10744718
